Clofibrate (part 3 of 8)
Mus musculus, Comparative Toxicogenomics Database, MeSH D002994

- [Clofibrate co-treated with Acetaminophen] affects the expression of COX7A1 mRNA (PMID 17585979)
- PPARA affects the reaction [[Clofibrate co-treated with Acetaminophen] affects the expression of COX7A1 mRNA] (PMID 17585979)
- [Clofibrate co-treated with Acetaminophen] affects the expression of CPOX mRNA (PMID 17585979)
- PPARA affects the reaction [[Clofibrate co-treated with Acetaminophen] affects the expression of CPOX mRNA] (PMID 17585979)
- [Clofibrate co-treated with Acetaminophen] affects the expression of CPS1 mRNA (PMID 17585979)
- PPARA affects the reaction [[Clofibrate co-treated with Acetaminophen] affects the expression of CPS1 mRNA] (PMID 17585979)
- PPARA affects the reaction [Clofibrate results in increased expression of CPT1A mRNA] (PMID 11171094)
- [Clofibrate co-treated with Acetaminophen] affects the expression of CPT2 mRNA (PMID 17585979)
- PPARA affects the reaction [[Clofibrate co-treated with Acetaminophen] affects the expression of CPT2 mRNA] (PMID 17585979)
- [Clofibrate co-treated with Acetaminophen] affects the expression of CR1L mRNA (PMID 17585979)
- PPARA affects the reaction [[Clofibrate co-treated with Acetaminophen] affects the expression of CR1L mRNA] (PMID 17585979)
- [Clofibrate co-treated with Acetaminophen] affects the expression of CRAT mRNA (PMID 17585979)
- PPARA affects the reaction [[Clofibrate co-treated with Acetaminophen] affects the expression of CRAT mRNA] (PMID 17585979)
- [Clofibrate co-treated with Acetaminophen] affects the expression of CRY1 mRNA (PMID 17585979)
- PPARA affects the reaction [[Clofibrate co-treated with Acetaminophen] affects the expression of CRY1 mRNA] (PMID 17585979)
- [Clofibrate co-treated with Acetaminophen] affects the expression of CSF2RB mRNA (PMID 17585979)
- PPARA affects the reaction [[Clofibrate co-treated with Acetaminophen] affects the expression of CSF2RB mRNA] (PMID 17585979)
- [Clofibrate co-treated with Acetaminophen] affects the expression of CSNK1D mRNA (PMID 17585979)
- PPARA affects the reaction [[Clofibrate co-treated with Acetaminophen] affects the expression of CSNK1D mRNA] (PMID 17585979)
- [Clofibrate co-treated with Acetaminophen] affects the expression of CSRP3 mRNA (PMID 17585979)
- PPARA affects the reaction [[Clofibrate co-treated with Acetaminophen] affects the expression of CSRP3 mRNA] (PMID 17585979)
- [Clofibrate co-treated with Acetaminophen] affects the expression of CTSC mRNA (PMID 17585979)
- PPARA affects the reaction [[Clofibrate co-treated with Acetaminophen] affects the expression of CTSC mRNA] (PMID 17585979)
- [Clofibrate co-treated with Acetaminophen] affects the expression of CTSE mRNA (PMID 17585979)
- PPARA affects the reaction [[Clofibrate co-treated with Acetaminophen] affects the expression of CTSE mRNA] (PMID 17585979)
- [Clofibrate co-treated with Acetaminophen] affects the expression of CTSH mRNA (PMID 17585979)
- PPARA affects the reaction [[Clofibrate co-treated with Acetaminophen] affects the expression of CTSH mRNA] (PMID 17585979)
- [Clofibrate co-treated with Acetaminophen] affects the expression of CTSL mRNA (PMID 17585979)
- PPARA affects the reaction [[Clofibrate co-treated with Acetaminophen] affects the expression of CTSL mRNA] (PMID 17585979)
- [Clofibrate co-treated with Acetaminophen] affects the expression of CTSS mRNA (PMID 17585979)
- PPARA affects the reaction [[Clofibrate co-treated with Acetaminophen] affects the expression of CTSS mRNA] (PMID 17585979)
- [Clofibrate co-treated with Acetaminophen] affects the expression of CUTA mRNA (PMID 17585979)
- PPARA affects the reaction [[Clofibrate co-treated with Acetaminophen] affects the expression of CUTA mRNA] (PMID 17585979)
- [Clofibrate co-treated with Acetaminophen] affects the expression of CYB5B mRNA (PMID 17585979)
- PPARA affects the reaction [[Clofibrate co-treated with Acetaminophen] affects the expression of CYB5B mRNA] (PMID 17585979)
- [Clofibrate co-treated with Acetaminophen] affects the expression of CYP17A1 mRNA (PMID 17585979)
- PPARA affects the reaction [[Clofibrate co-treated with Acetaminophen] affects the expression of CYP17A1 mRNA] (PMID 17585979)
- [Clofibrate co-treated with Acetaminophen] affects the expression of CYP1A2 mRNA (PMID 17585979)
- PPARA affects the reaction [[Clofibrate co-treated with Acetaminophen] affects the expression of CYP1A2 mRNA] (PMID 17585979)
- [Clofibrate co-treated with Acetaminophen] affects the expression of CYP2B9 mRNA (PMID 17585979)
- PPARA affects the reaction [[Clofibrate co-treated with Acetaminophen] affects the expression of CYP2B9 mRNA] (PMID 17585979)
- [Clofibrate co-treated with Acetaminophen] affects the expression of CYP2C37 mRNA (PMID 17585979)
- PPARA affects the reaction [[Clofibrate co-treated with Acetaminophen] affects the expression of CYP2C37 mRNA] (PMID 17585979)
- [Clofibrate co-treated with Acetaminophen] affects the expression of CYP2C39 mRNA (PMID 17585979)
- PPARA affects the reaction [[Clofibrate co-treated with Acetaminophen] affects the expression of CYP2C39 mRNA] (PMID 17585979)
- [Clofibrate co-treated with Acetaminophen] affects the expression of CYP2C40 mRNA (PMID 17585979)
- PPARA affects the reaction [[Clofibrate co-treated with Acetaminophen] affects the expression of CYP2C40 mRNA] (PMID 17585979)
- [Clofibrate co-treated with Acetaminophen] affects the expression of CYP2C70 mRNA (PMID 17585979)
- PPARA affects the reaction [[Clofibrate co-treated with Acetaminophen] affects the expression of CYP2C70 mRNA] (PMID 17585979)
- [Clofibrate co-treated with Acetaminophen] affects the expression of CYP2D11 mRNA (PMID 17585979)
- PPARA affects the reaction [[Clofibrate co-treated with Acetaminophen] affects the expression of CYP2D11 mRNA] (PMID 17585979)
- [Clofibrate co-treated with Acetaminophen] affects the expression of CYP2E1 mRNA (PMID 17585979)
- PPARA affects the reaction [[Clofibrate co-treated with Acetaminophen] affects the expression of CYP2E1 mRNA] (PMID 17585979)
- [Clofibrate co-treated with Acetaminophen] affects the expression of CYP2F2 mRNA (PMID 17585979)
- PPARA affects the reaction [[Clofibrate co-treated with Acetaminophen] affects the expression of CYP2F2 mRNA] (PMID 17585979)
- [Clofibrate co-treated with Acetaminophen] affects the expression of CYP3A13 mRNA (PMID 17585979)
- PPARA affects the reaction [[Clofibrate co-treated with Acetaminophen] affects the expression of CYP3A13 mRNA] (PMID 17585979)
- [Clofibrate co-treated with Acetaminophen] affects the expression of CYP3A25 mRNA (PMID 17585979)
- PPARA affects the reaction [[Clofibrate co-treated with Acetaminophen] affects the expression of CYP3A25 mRNA] (PMID 17585979)
- Berberine inhibits the reaction [Clofibrate results in increased expression of CYP4A10 mRNA] (PMID 22342832)
- [Clofibrate co-treated with Acetaminophen] affects the expression of CYP4A10 mRNA (PMID 17585979)
- PPARA affects the reaction [[Clofibrate co-treated with Acetaminophen] affects the expression of CYP4A10 mRNA] (PMID 17585979)
- PPARA gene mutant form inhibits the reaction [Clofibrate results in increased expression of CYP4A10 mRNA] (PMID 20637823)
- [Clofibrate co-treated with Acetaminophen] affects the expression of CYP4A12B mRNA (PMID 17585979)
- PPARA affects the reaction [[Clofibrate co-treated with Acetaminophen] affects the expression of CYP4A12B mRNA] (PMID 17585979)
- Berberine inhibits the reaction [Clofibrate results in increased expression of CYP4A14 mRNA] (PMID 22342832)
- [Clofibrate co-treated with Acetaminophen] affects the expression of CYP4A14 mRNA (PMID 17585979)
- [Clofibrate results in increased activity of PPARA protein] which results in increased expression of CYP4A14 mRNA (PMID 22496397)
- PPARA affects the reaction [[Clofibrate co-treated with Acetaminophen] affects the expression of CYP4A14 mRNA] (PMID 17585979)
- PPARA promotes the reaction [Clofibrate results in increased expression of CYP4A14 mRNA] (PMID 16467456)
- PPARA protein affects the reaction [Clofibrate results in increased expression of CYP4A14 mRNA] (PMID 22496397)
- PPARA affects the reaction [Clofibrate results in increased expression of CYP4A2 mRNA] (PMID 10787435)
- [Clofibrate co-treated with Acetaminophen] affects the expression of CYP4A31 mRNA (PMID 17585979)
- PPARA affects the reaction [[Clofibrate co-treated with Acetaminophen] affects the expression of CYP4A31 mRNA] (PMID 17585979)
- PPARA affects the reaction [Clofibrate results in increased expression of CYP4F15 mRNA] (PMID 11160642)
- [Clofibrate co-treated with Acetaminophen] affects the expression of CYP8B1 mRNA (PMID 17585979)
- PPARA affects the reaction [[Clofibrate co-treated with Acetaminophen] affects the expression of CYP8B1 mRNA] (PMID 17585979)
- [Clofibrate co-treated with Acetaminophen] affects the expression of CYTH3 mRNA (PMID 17585979)
- PPARA affects the reaction [[Clofibrate co-treated with Acetaminophen] affects the expression of CYTH3 mRNA] (PMID 17585979)
- [Clofibrate co-treated with Acetaminophen] affects the expression of CYTIP mRNA (PMID 17585979)
- PPARA affects the reaction [[Clofibrate co-treated with Acetaminophen] affects the expression of CYTIP mRNA] (PMID 17585979)
- [Clofibrate co-treated with Acetaminophen] affects the expression of DAO mRNA (PMID 17585979)
- PPARA affects the reaction [[Clofibrate co-treated with Acetaminophen] affects the expression of DAO mRNA] (PMID 17585979)
- [Clofibrate co-treated with Acetaminophen] affects the expression of DAP mRNA (PMID 17585979)
- PPARA affects the reaction [[Clofibrate co-treated with Acetaminophen] affects the expression of DAP mRNA] (PMID 17585979)
- [Clofibrate co-treated with Acetaminophen] affects the expression of DBI mRNA (PMID 17585979)
- PPARA affects the reaction [[Clofibrate co-treated with Acetaminophen] affects the expression of DBI mRNA] (PMID 17585979)
- [Clofibrate co-treated with Acetaminophen] affects the expression of DBT mRNA (PMID 17585979)
- PPARA affects the reaction [[Clofibrate co-treated with Acetaminophen] affects the expression of DBT mRNA] (PMID 17585979)
- [Clofibrate co-treated with Acetaminophen] affects the expression of DCLRE1A mRNA (PMID 17585979)
- PPARA affects the reaction [[Clofibrate co-treated with Acetaminophen] affects the expression of DCLRE1A mRNA] (PMID 17585979)
- [Clofibrate co-treated with Acetaminophen] affects the expression of DCTPP1 mRNA (PMID 17585979)
- PPARA affects the reaction [[Clofibrate co-treated with Acetaminophen] affects the expression of DCTPP1 mRNA] (PMID 17585979)
- [Clofibrate co-treated with Acetaminophen] affects the expression of DDA1 mRNA (PMID 17585979)
- PPARA affects the reaction [[Clofibrate co-treated with Acetaminophen] affects the expression of DDA1 mRNA] (PMID 17585979)
- [Clofibrate co-treated with Acetaminophen] affects the expression of DDHD2 mRNA (PMID 17585979)
- PPARA affects the reaction [[Clofibrate co-treated with Acetaminophen] affects the expression of DDHD2 mRNA] (PMID 17585979)
- [Clofibrate co-treated with Acetaminophen] affects the expression of DDIT3 mRNA (PMID 17585979)
- PPARA affects the reaction [[Clofibrate co-treated with Acetaminophen] affects the expression of DDIT3 mRNA] (PMID 17585979)
- [Clofibrate co-treated with Acetaminophen] affects the expression of DDIT4 mRNA (PMID 17585979)
- PPARA affects the reaction [[Clofibrate co-treated with Acetaminophen] affects the expression of DDIT4 mRNA] (PMID 17585979)
- [Clofibrate co-treated with Acetaminophen] affects the expression of DDT mRNA (PMID 17585979)
- PPARA affects the reaction [[Clofibrate co-treated with Acetaminophen] affects the expression of DDT mRNA] (PMID 17585979)
- [Clofibrate co-treated with Acetaminophen] affects the expression of DDX3X mRNA (PMID 17585979)
- PPARA affects the reaction [[Clofibrate co-treated with Acetaminophen] affects the expression of DDX3X mRNA] (PMID 17585979)
- [Clofibrate co-treated with Acetaminophen] affects the expression of DDX52 mRNA (PMID 17585979)
- PPARA affects the reaction [[Clofibrate co-treated with Acetaminophen] affects the expression of DDX52 mRNA] (PMID 17585979)
- [Clofibrate co-treated with Acetaminophen] affects the expression of DECR1 mRNA (PMID 17585979)
- PPARA affects the reaction [[Clofibrate co-treated with Acetaminophen] affects the expression of DECR1 mRNA] (PMID 17585979)
- [Clofibrate co-treated with Acetaminophen] affects the expression of DEFA5 mRNA (PMID 17585979)
- PPARA affects the reaction [[Clofibrate co-treated with Acetaminophen] affects the expression of DEFA5 mRNA] (PMID 17585979)
- [Clofibrate co-treated with Acetaminophen] affects the expression of DGAT1 mRNA (PMID 17585979)
- PPARA affects the reaction [[Clofibrate co-treated with Acetaminophen] affects the expression of DGAT1 mRNA] (PMID 17585979)
- [Clofibrate co-treated with Acetaminophen] affects the expression of DHCR7 mRNA (PMID 17585979)
- PPARA affects the reaction [[Clofibrate co-treated with Acetaminophen] affects the expression of DHCR7 mRNA] (PMID 17585979)
- [Clofibrate co-treated with Acetaminophen] affects the expression of DHRS4 mRNA (PMID 17585979)
- PPARA affects the reaction [[Clofibrate co-treated with Acetaminophen] affects the expression of DHRS4 mRNA] (PMID 17585979)
- [Clofibrate co-treated with Acetaminophen] affects the expression of DHRS7B mRNA (PMID 17585979)
- PPARA affects the reaction [[Clofibrate co-treated with Acetaminophen] affects the expression of DHRS7B mRNA] (PMID 17585979)
- [Clofibrate co-treated with Acetaminophen] affects the expression of DIO1 mRNA (PMID 17585979)
- PPARA affects the reaction [[Clofibrate co-treated with Acetaminophen] affects the expression of DIO1 mRNA] (PMID 17585979)
- [Clofibrate co-treated with Acetaminophen] affects the expression of DKK1 mRNA (PMID 17585979)
- PPARA affects the reaction [[Clofibrate co-treated with Acetaminophen] affects the expression of DKK1 mRNA] (PMID 17585979)
- [Clofibrate co-treated with Acetaminophen] affects the expression of DLX4 mRNA (PMID 17585979)
- PPARA affects the reaction [[Clofibrate co-treated with Acetaminophen] affects the expression of DLX4 mRNA] (PMID 17585979)
- [Clofibrate co-treated with Acetaminophen] affects the expression of DMGDH mRNA (PMID 17585979)
- PPARA affects the reaction [[Clofibrate co-treated with Acetaminophen] affects the expression of DMGDH mRNA] (PMID 17585979)
- [Clofibrate co-treated with Acetaminophen] affects the expression of DNAJA1 mRNA (PMID 17585979)
- PPARA affects the reaction [[Clofibrate co-treated with Acetaminophen] affects the expression of DNAJA1 mRNA] (PMID 17585979)
- [Clofibrate co-treated with Acetaminophen] affects the expression of DNAJB1 mRNA (PMID 17585979)
- PPARA affects the reaction [[Clofibrate co-treated with Acetaminophen] affects the expression of DNAJB1 mRNA] (PMID 17585979)
- [Clofibrate co-treated with Acetaminophen] affects the expression of DNAJB6 mRNA (PMID 17585979)
- PPARA affects the reaction [[Clofibrate co-treated with Acetaminophen] affects the expression of DNAJB6 mRNA] (PMID 17585979)
- [Clofibrate co-treated with Acetaminophen] affects the expression of DNAJB9 mRNA (PMID 17585979)
- PPARA affects the reaction [[Clofibrate co-treated with Acetaminophen] affects the expression of DNAJB9 mRNA] (PMID 17585979)
- [Clofibrate co-treated with Acetaminophen] affects the expression of DNAJC1 mRNA (PMID 17585979)
- PPARA affects the reaction [[Clofibrate co-treated with Acetaminophen] affects the expression of DNAJC1 mRNA] (PMID 17585979)
- [Clofibrate co-treated with Acetaminophen] affects the expression of DNAJC15 mRNA (PMID 17585979)
- PPARA affects the reaction [[Clofibrate co-treated with Acetaminophen] affects the expression of DNAJC15 mRNA] (PMID 17585979)
- [Clofibrate co-treated with Acetaminophen] affects the expression of DNAJC3 mRNA (PMID 17585979)
- PPARA affects the reaction [[Clofibrate co-treated with Acetaminophen] affects the expression of DNAJC3 mRNA] (PMID 17585979)
- [Clofibrate co-treated with Acetaminophen] affects the expression of DNTTIP2 mRNA (PMID 17585979)
- PPARA affects the reaction [[Clofibrate co-treated with Acetaminophen] affects the expression of DNTTIP2 mRNA] (PMID 17585979)
- [Clofibrate co-treated with Acetaminophen] affects the expression of DRAM2 mRNA (PMID 17585979)
- PPARA affects the reaction [[Clofibrate co-treated with Acetaminophen] affects the expression of DRAM2 mRNA] (PMID 17585979)
- [Clofibrate co-treated with Acetaminophen] affects the expression of DSG2 mRNA (PMID 17585979)
- PPARA affects the reaction [[Clofibrate co-treated with Acetaminophen] affects the expression of DSG2 mRNA] (PMID 17585979)
- [Clofibrate co-treated with Acetaminophen] affects the expression of DTNB mRNA (PMID 17585979)
- PPARA affects the reaction [[Clofibrate co-treated with Acetaminophen] affects the expression of DTNB mRNA] (PMID 17585979)
- [Clofibrate co-treated with Acetaminophen] affects the expression of DTX2 mRNA (PMID 17585979)
- PPARA affects the reaction [[Clofibrate co-treated with Acetaminophen] affects the expression of DTX2 mRNA] (PMID 17585979)
- [Clofibrate co-treated with Acetaminophen] affects the expression of DUSP1 mRNA (PMID 17585979)
- PPARA affects the reaction [[Clofibrate co-treated with Acetaminophen] affects the expression of DUSP1 mRNA] (PMID 17585979)
- [Clofibrate co-treated with Acetaminophen] affects the expression of DUSP16 mRNA (PMID 17585979)
- PPARA affects the reaction [[Clofibrate co-treated with Acetaminophen] affects the expression of DUSP16 mRNA] (PMID 17585979)
- [Clofibrate co-treated with Acetaminophen] affects the expression of DUSP6 mRNA (PMID 17585979)
- PPARA affects the reaction [[Clofibrate co-treated with Acetaminophen] affects the expression of DUSP6 mRNA] (PMID 17585979)
- [Clofibrate co-treated with Acetaminophen] affects the expression of DUSP8 mRNA (PMID 17585979)
- PPARA affects the reaction [[Clofibrate co-treated with Acetaminophen] affects the expression of DUSP8 mRNA] (PMID 17585979)
- [Clofibrate co-treated with Acetaminophen] affects the expression of DYNLRB1 mRNA (PMID 17585979)
- PPARA affects the reaction [[Clofibrate co-treated with Acetaminophen] affects the expression of DYNLRB1 mRNA] (PMID 17585979)
- [Clofibrate co-treated with Acetaminophen] affects the expression of EAR3 mRNA (PMID 17585979)
- PPARA affects the reaction [[Clofibrate co-treated with Acetaminophen] affects the expression of EAR3 mRNA] (PMID 17585979)
- [Clofibrate co-treated with Acetaminophen] affects the expression of EBNA1BP2 mRNA (PMID 17585979)
- PPARA affects the reaction [[Clofibrate co-treated with Acetaminophen] affects the expression of EBNA1BP2 mRNA] (PMID 17585979)
- [Clofibrate co-treated with Acetaminophen] affects the expression of ECH1 mRNA (PMID 17585979)
- PPARA affects the reaction [[Clofibrate co-treated with Acetaminophen] affects the expression of ECH1 mRNA] (PMID 17585979)
- [Clofibrate co-treated with Acetaminophen] affects the expression of ECI1 mRNA (PMID 17585979)
- PPARA affects the reaction [[Clofibrate co-treated with Acetaminophen] affects the expression of ECI1 mRNA] (PMID 17585979)
- [Clofibrate co-treated with Acetaminophen] affects the expression of ECI2 mRNA (PMID 17585979)
- PPARA affects the reaction [[Clofibrate co-treated with Acetaminophen] affects the expression of ECI2 mRNA] (PMID 17585979)
- [Clofibrate co-treated with Acetaminophen] affects the expression of EEF1A1-PS1 mRNA (PMID 17585979)
- PPARA affects the reaction [[Clofibrate co-treated with Acetaminophen] affects the expression of EEF1A1-PS1 mRNA] (PMID 17585979)
- [Clofibrate co-treated with Acetaminophen] affects the expression of EEF2 mRNA (PMID 17585979)
- PPARA affects the reaction [[Clofibrate co-treated with Acetaminophen] affects the expression of EEF2 mRNA] (PMID 17585979)
- [Clofibrate co-treated with Acetaminophen] affects the expression of EFHD2 mRNA (PMID 17585979)
- PPARA affects the reaction [[Clofibrate co-treated with Acetaminophen] affects the expression of EFHD2 mRNA] (PMID 17585979)
- [Clofibrate co-treated with Acetaminophen] affects the expression of EFNA1 mRNA (PMID 17585979)
- PPARA affects the reaction [[Clofibrate co-treated with Acetaminophen] affects the expression of EFNA1 mRNA] (PMID 17585979)
- [Clofibrate co-treated with Acetaminophen] affects the expression of EGFR mRNA (PMID 17585979)
- PPARA affects the reaction [[Clofibrate co-treated with Acetaminophen] affects the expression of EGFR mRNA] (PMID 17585979)
- [Clofibrate co-treated with Acetaminophen] affects the expression of EGR1 mRNA (PMID 17585979)
- PPARA affects the reaction [[Clofibrate co-treated with Acetaminophen] affects the expression of EGR1 mRNA] (PMID 17585979)
- [Clofibrate co-treated with Acetaminophen] affects the expression of EGR2 mRNA (PMID 17585979)
- PPARA affects the reaction [[Clofibrate co-treated with Acetaminophen] affects the expression of EGR2 mRNA] (PMID 17585979)
- [Clofibrate co-treated with Acetaminophen] affects the expression of EHHADH mRNA (PMID 17585979)
- PPARA affects the reaction [[Clofibrate co-treated with Acetaminophen] affects the expression of EHHADH mRNA] (PMID 17585979)
- [Clofibrate co-treated with Acetaminophen] affects the expression of EI24 mRNA (PMID 17585979)
- PPARA affects the reaction [[Clofibrate co-treated with Acetaminophen] affects the expression of EI24 mRNA] (PMID 17585979)
- [Clofibrate co-treated with Acetaminophen] affects the expression of EIF2B5 mRNA (PMID 17585979)
- PPARA affects the reaction [[Clofibrate co-treated with Acetaminophen] affects the expression of EIF2B5 mRNA] (PMID 17585979)
- [Clofibrate co-treated with Acetaminophen] affects the expression of EIF4EBP1 mRNA (PMID 17585979)
- PPARA affects the reaction [[Clofibrate co-treated with Acetaminophen] affects the expression of EIF4EBP1 mRNA] (PMID 17585979)
- [Clofibrate co-treated with Acetaminophen] affects the expression of EIF5B mRNA (PMID 17585979)
- PPARA affects the reaction [[Clofibrate co-treated with Acetaminophen] affects the expression of EIF5B mRNA] (PMID 17585979)
- [Clofibrate co-treated with Acetaminophen] affects the expression of ELF1 mRNA (PMID 17585979)
- PPARA affects the reaction [[Clofibrate co-treated with Acetaminophen] affects the expression of ELF1 mRNA] (PMID 17585979)
- [Clofibrate co-treated with Acetaminophen] affects the expression of ELOVL2 mRNA (PMID 17585979)
- PPARA affects the reaction [[Clofibrate co-treated with Acetaminophen] affects the expression of ELOVL2 mRNA] (PMID 17585979)
- [Clofibrate co-treated with Acetaminophen] affects the expression of ELOVL3 mRNA (PMID 17585979)
- PPARA affects the reaction [[Clofibrate co-treated with Acetaminophen] affects the expression of ELOVL3 mRNA] (PMID 17585979)
- [Clofibrate co-treated with Acetaminophen] affects the expression of EMC4 mRNA (PMID 17585979)
- PPARA affects the reaction [[Clofibrate co-treated with Acetaminophen] affects the expression of EMC4 mRNA] (PMID 17585979)
- [Clofibrate co-treated with Acetaminophen] affects the expression of ENPEP mRNA (PMID 17585979)
- PPARA affects the reaction [[Clofibrate co-treated with Acetaminophen] affects the expression of ENPEP mRNA] (PMID 17585979)
- [Clofibrate co-treated with Acetaminophen] affects the expression of ENSA mRNA (PMID 17585979)
- PPARA affects the reaction [[Clofibrate co-treated with Acetaminophen] affects the expression of ENSA mRNA] (PMID 17585979)
- [Clofibrate co-treated with Acetaminophen] affects the expression of ENTPD5 mRNA (PMID 17585979)
- PPARA affects the reaction [[Clofibrate co-treated with Acetaminophen] affects the expression of ENTPD5 mRNA] (PMID 17585979)
- [Clofibrate co-treated with Acetaminophen] affects the expression of EPHX2 mRNA (PMID 17585979)
- PPARA affects the reaction [[Clofibrate co-treated with Acetaminophen] affects the expression of EPHX2 mRNA] (PMID 17585979)
- [Clofibrate co-treated with Acetaminophen] affects the expression of EPOR mRNA (PMID 17585979)
- PPARA affects the reaction [[Clofibrate co-treated with Acetaminophen] affects the expression of EPOR mRNA] (PMID 17585979)
- [Clofibrate co-treated with Acetaminophen] affects the expression of ERF mRNA (PMID 17585979)
- PPARA affects the reaction [[Clofibrate co-treated with Acetaminophen] affects the expression of ERF mRNA] (PMID 17585979)
- [Clofibrate co-treated with Acetaminophen] affects the expression of ERMP1 mRNA (PMID 17585979)
- PPARA affects the reaction [[Clofibrate co-treated with Acetaminophen] affects the expression of ERMP1 mRNA] (PMID 17585979)
- [Clofibrate co-treated with Acetaminophen] affects the expression of ERP44 mRNA (PMID 17585979)
- PPARA affects the reaction [[Clofibrate co-treated with Acetaminophen] affects the expression of ERP44 mRNA] (PMID 17585979)
- [Clofibrate co-treated with Acetaminophen] affects the expression of ERRFI1 mRNA (PMID 17585979)
- PPARA affects the reaction [[Clofibrate co-treated with Acetaminophen] affects the expression of ERRFI1 mRNA] (PMID 17585979)
- [Clofibrate co-treated with Acetaminophen] affects the expression of ETFB mRNA (PMID 17585979)
- PPARA affects the reaction [[Clofibrate co-treated with Acetaminophen] affects the expression of ETFB mRNA] (PMID 17585979)
- [Clofibrate co-treated with Acetaminophen] affects the expression of ETFDH mRNA (PMID 17585979)
- PPARA affects the reaction [[Clofibrate co-treated with Acetaminophen] affects the expression of ETFDH mRNA] (PMID 17585979)
- [Clofibrate co-treated with Acetaminophen] affects the expression of ETHE1 mRNA (PMID 17585979)
- PPARA affects the reaction [[Clofibrate co-treated with Acetaminophen] affects the expression of ETHE1 mRNA] (PMID 17585979)
- [Clofibrate co-treated with Acetaminophen] affects the expression of ETS2 mRNA (PMID 17585979)
- PPARA affects the reaction [[Clofibrate co-treated with Acetaminophen] affects the expression of ETS2 mRNA] (PMID 17585979)
- [Clofibrate co-treated with Acetaminophen] affects the expression of EVI2A mRNA (PMID 17585979)
- PPARA affects the reaction [[Clofibrate co-treated with Acetaminophen] affects the expression of EVI2A mRNA] (PMID 17585979)
- [Clofibrate co-treated with Acetaminophen] affects the expression of F10 mRNA (PMID 17585979)
- PPARA affects the reaction [[Clofibrate co-treated with Acetaminophen] affects the expression of F10 mRNA] (PMID 17585979)
- [Clofibrate co-treated with Acetaminophen] affects the expression of F13B mRNA (PMID 17585979)
- PPARA affects the reaction [[Clofibrate co-treated with Acetaminophen] affects the expression of F13B mRNA] (PMID 17585979)
- [Clofibrate co-treated with Acetaminophen] affects the expression of F5 mRNA (PMID 17585979)
- PPARA affects the reaction [[Clofibrate co-treated with Acetaminophen] affects the expression of F5 mRNA] (PMID 17585979)
- [Clofibrate co-treated with Acetaminophen] affects the expression of F7 mRNA (PMID 17585979)
- PPARA affects the reaction [[Clofibrate co-treated with Acetaminophen] affects the expression of F7 mRNA] (PMID 17585979)
- [Clofibrate co-treated with Acetaminophen] affects the expression of FABP1 mRNA (PMID 17585979)
- PPARA affects the reaction [[Clofibrate co-treated with Acetaminophen] affects the expression of FABP1 mRNA] (PMID 17585979)
- [Clofibrate co-treated with PPARG] results in increased expression of FABP4 mRNA (PMID 9543393)
- [Glucose deficiency co-treated with Clofibrate co-treated with Oleic Acid] results in increased expression of FABP4 mRNA (PMID 8536680)
- [Glucose deficiency co-treated with Clofibrate] results in increased expression of FABP4 mRNA (PMID 8536680)
- [Clofibrate co-treated with Acetaminophen] affects the expression of FABP5 mRNA (PMID 17585979)
- PPARA affects the reaction [[Clofibrate co-treated with Acetaminophen] affects the expression of FABP5 mRNA] (PMID 17585979)
- [Clofibrate co-treated with Acetaminophen] affects the expression of FABP7 mRNA (PMID 17585979)
- PPARA affects the reaction [[Clofibrate co-treated with Acetaminophen] affects the expression of FABP7 mRNA] (PMID 17585979)
